MNXR183626: stearoyl-[acyl-carrier-protein] 9-desaturase

Reaction: 2 H(+) (MNXM1) + a stearoyl-[acp] (MNXM6439) + 2 Reduced-ferredoxins (MNXM681091) + O2 (MNXM735438) = 2 Oxidized-ferredoxins (MNXM588581) + O-(S-(9Z)-octadecenoylpantetheine-4'-phosphoryl)-L-serine residue (MNXM728702) + 2 H2O (WATER)
Mass and charge balanced.
Compounds:
- H(+) (MNXM1; mnx:PROTON), H, charge 1, SMILES [H+]
- a stearoyl-[acp] (MNXM6439; metacycM:Stearoyl-ACPs), C32H59N3O9PS*2, charge -1, SMILES [*]N[C@@H](COP(=O)([O-])OCC(C)(C)[C@@H](O)C(=O)NCCC(=O)NCCSC(=O)CCCCCCCCCCCCCCCCC)C([*])=O
- Reduced-ferredoxins (MNXM681091; seedM:cpd28082), Fe2S2*8, charge 5, SMILES [*][*][Fe+2]1([*][*])S[Fe+3]([*][*])([*][*])S1
- O2 (MNXM735438; chebi:15379), O2, charge 0, SMILES O=O
- Oxidized-ferredoxins (MNXM588581; seedM:cpd27757), Fe2S2*8, charge 6, SMILES [*][*][Fe+3]1([*][*])S[Fe+3]([*][*])([*][*])S1
- O-(S-(9Z)-octadecenoylpantetheine-4'-phosphoryl)-L-serine residue (MNXM728702; chebi:78783), C32H57N3O9PS*2, charge -1, SMILES [*]N[C@@H](COP(=O)([O-])OCC(C)(C)[C@@H](O)C(=O)NCCC(=O)NCCSC(=O)CCCCCCC/C=C\CCCCCCCC)C([*])=O
- H2O (WATER; mnx:WATER), H2O, charge 0, SMILES [H]O[H]
EC numbers: 1.14.19.2 (stearoyl-[acyl-carrier-protein] 9-desaturase)

The same reaction in each source database:
- ModelSEED rxn40707: O2 + 2 H+ + Stearoyl-[acyl-carrier protein] + 2 Reduced-ferredoxins = 2 H2O + Oleoyl-ACPs + 2 Oxidized-ferredoxins
